AgaR regulon
Streptococcus suis 05ZYH33, RegPrecise 3

Biological process: N-acetylgalactosamine utilization
Effector: N-acetylgalactosamine
Regulator family: GntR/Others
Regulator locus tag: SSU05_0448
Regulog: AgaR - Streptococcaceae
Regulator type: Transcription factor
Regulation mode: repressor
Size: 6 genes in 2 operons
Method: comparative genomics reconstruction; positions are relative to the first gene's start codon

Regulated operons:
- agaR. Site: TCTATTAATATACTAACACT at -157 (score 4.9). Genes: agaR (SSU05_0448): N-acetylgalactosamine utilization transcriptional regulator AgaR, GntR family.
- bgaC-gadV-gadW-gadE-gadF. Site: AGTGTTAGTATATTAATAGA at -48 (score 4.9). Genes: bgaC (SSU05_0449): Beta-galactosidase (EC 3.2.1.23); gadV (SSU05_0450): Predicted galactosamine disaccharide-specific PTS system, IIB component (EC 2.7.1.69); gadW (SSU05_0451): Predicted galactosamine disaccharide-specific PTS system, IIC component (EC 2.7.1.69); gadE (SSU05_0452): Predicted galactosamine disaccharide-specific PTS system, IID component (EC 2.7.1.69); gadF (SSU05_0453): Predicted galactosamine disaccharide-specific PTS system, IIA component (EC 2.7.1.69).
